Regulated entity: PDPK1
Type: protein
Organism: Homo sapiens
Identifier: O15530
Protein name: 3-phosphoinositide-dependent protein kinase 1

Curated causal relations that act on it:
PIK3CG (Phosphatidylinositol 4,5-bisphosphate 3-kinase catalytic subunit gamma isoform) up-regulates PDPK1 by binding.
  Evidence (PMID 9768361; Homo sapiens): Recent reports have also shown that the phosphoinositide-dependent protein kinase-1 (pdk-1), which binds with high affinity to the pi 3-kinase lipid product phosphatidylinositol-3,4,5-trisphosphate (ptdins-3,4,5-p), phosphorylates and potently activates two other pi 3-kinase targets, the protein kinases akt/pkb and p70s6k.

PIP3 (small molecule) up-regulates the activity of PDPK1 by chemical activation.
  Evidence (PMID 9094314; in vitro): We tested the kinase in the presence of several inositol phospholipids and found that only low micromolar concentrations of the D enantiomers of either phosphatidylinositol 3,4,5-triphosphate (PtdIns(3,4,5)P3) or PtdIns(3,4)P2 were effective in potently activating the kinase, which has been named PtdIns(3,4,5)P3-dependent protein kinase-1 (PDK1)
  Evidence (PMID 19951971; Homo sapiens): PIP3 recruits PDK1 and AKT to the plasma membrane, where PDK1 phosphorylates AKT on Thr308 in the activation loop of the kinase domain.

FGFR1 (Fibroblast growth factor receptor 1) up-regulates the activity of PDPK1 by phosphorylation.
  Evidence (PMID 22195962; Homo sapiens): Y105 phosphorylation of PKM2, which is involved in FGFR1-regulated PDHK1 expression, appears to be an upstream event that precedes FGFR1-dependent phosphorylation and activation of PDHK1 in cancer cell metabolism.

IGF1R (Insulin-like growth factor 1 receptor) up-regulates PDPK1 by phosphorylation at Tyr373 (SEDDEDCyGNYDNLL), Tyr376 (DEDCYGNyDNLLSQF).
  Evidence (PMID 20643654; Homo sapiens): Previous studies indicate that optimal activation of PDK1 requires phosphorylation of Tyr373/376 (11, 12, 14, 17), and growth factor receptor activation leads to PDK1 recruitment to the plasma membrane, followed by sequential phosphorylation of Tyr9 and then Tyr373/376
  Evidence (PMID 20643654; Homo sapiens): Previous studies indicate that optimal activation of PDK1 requires phosphorylation of Tyr373/376, and growth factor receptor activation leads to PDK1 recruitment to the plasma membrane, followed by sequential phosphorylation of Tyr9 and then Tyr373/376
  Evidence (PMID 20044479; in vitro): IGF-1R Directly Interacts with and Phosphorylates PDK1 in Vitro
  Evidence (PMID 20044479; Homo sapiens): We have described that upon ligand binding, igf-1r directly interacts with and phosphorylates pdk1 at tyr373/376

PDPK1 (3-phosphoinositide-dependent protein kinase 1) up-regulates the activity of PDPK1 by phosphorylation at Ser241 (SKQARANsFVGTAQY).
  Evidence (PMID 11481331; Homo sapiens): In terms of the modulation of PDK1 activity by reversible phosphorylation, five pS sites have been identified on PDK1 in vivo, but only one of these sites, Ser-241 in the activation loop of PDK1, is essential for activity. It seems likely that PDK1 autophosphorylates itself on this residue.
  Evidence (PMID 10455013; Homo sapiens): Pdk1 is itself phosphorylated in vivo and whether phosphorylation plays a role in regulating its activity/ phosphorylation of ser-241 is essential for the activity of 3-phosphoinositide-dependent protein kinase-1

PGK1 (Phosphoglycerate kinase 1) up-regulates the activity of PDPK1 by phosphorylation.
  Evidence (PMID 32646968; Homo sapiens): PGK1 is an important enzyme in the metabolic glycolysis pathway, but PGK1 also phosphorylates and activates PDK1 through its protein kinase activity ( xref ). PGK1 is an important enzyme in the metabolic glycolysis pathway, but PGK1 also phosphorylates and activates PDK1 through its protein kinase activity.

RET (Proto-oncogene tyrosine-protein kinase receptor Ret) up-regulates the activity of PDPK1 by phosphorylation at Tyr9 (ARTTSQLyDAVPIQS).
  Evidence (PMID 12738763; Cricetulus griseus): Ret/ptc (rearranged in transformation/papillary thyroid carcinomas) tyrosine kinase phosphorylates and activates phosphoinositide-dependent kinase 1 (pdk1) ret/ptc phosphorylates a specific tyrosine (y9) residue located in the n-terminal region of pdk1.

ROCK1 (Rho-associated protein kinase 1) up-regulates the activity of PDPK1 by phosphorylation.
  Evidence (PMID 26241960; Homo sapiens): Additional phosphorylation of PDK1 by ROCK-I improves the stability of the ROCK-I and PDK1 complex.

SRC (Proto-oncogene tyrosine-protein kinase Src) up-regulates PDPK1 by phosphorylation at Tyr373 (SEDDEDCyGNYDNLL), Tyr376 (DEDCYGNyDNLLSQF).
  Evidence (PMID 20643654; Homo sapiens): Src-dependent pdk1 tyr373/376 tyrosine phosphorylation. / optimal activation of pdk1 requires phosphorylation of tyr373/376

SRC (Proto-oncogene tyrosine-protein kinase Src) up-regulates the activity of PDPK1 by phosphorylation at Tyr9 (ARTTSQLyDAVPIQS).
  Evidence (PMID 11481331; Homo sapiens): Using site-directed mutants, we show that, although phosphorylation on tyr-373/376 is important for pdk1 activity, phosphorylation on tyr-9 has no effect on the activity of the kinase. Both of these residues can be phosphorylated by v-src tyrosine kinase in vitro, and co-expression of v-src leads to tyrosine phosphorylation and activation of pdk1.

PIP3 (small molecule) up-regulates the activity of PDPK1 by relocalization.
  Evidence (PMID 21798082; Homo sapiens): Pip3 acts in turn as a docking site for two kinases, phosphoinositide-dependent kinase 1 (PDK1) and AKT, and the subsequent phosphorylation of AKT at serine 308 by PDK1, leading to AKT activation.
  Evidence (PMID 9637919; Chlorocebus aethiops): In response to PDGF, binding of ptdlns (3,4,5)p3 and/or ptdlns(3,4)p2 to the PH domain of PDK-1 causes its translocation to the plasma membrane where it co-localises with PKB, significantly contributing to the scale of PKB activation.

GDNF (Glial cell line-derived neurotrophic factor) increases the expression of PDPK1 by transcriptional regulation (indirect).
  Evidence (PMID 15212950; Rattus norvegicus): We characterize the network of 43 genes induced by GDNF overproduction of neuronal progenitor cells (ST14A), which mainly regulate migration and differentiation of neuronal progenitor cells.Laminin, Mpl3, Alcam, Bin1, Id1, Id2, Id3, neuregulin1, the ephrinB2-receptor, neuritin, focal adhesion kinase (FAK), Tc10, Pdpk1, clusterin, GTP-cyclooxygenase1, and follistatin are genes up-regulated by GDNF overexpression.

PPP2R2B (Serine/threonine-protein phosphatase 2A 55 kDa regulatory subunit B beta isoform) down-regulates the activity of PDPK1 by binding.
  Evidence (PMID 21075311; Homo sapiens): Here, we show that PPP2R2B, encoding the B55² regulatory subunit of the PP2A complex, is epigenetically inactivated by DNA hypermethylation in colorectal cancer. B55²-associated PP2A interacts with PDK1 and modulates its activity toward Myc phosphorylation.

N-[3-[[5-bromo-4-[2-(1H-imidazol-5-yl)ethylamino]-2-pyrimidinyl]amino]phenyl]-1-pyrrolidinecarboxamide (chemical) down-regulates PDPK1 by chemical inhibition.
  Evidence (Other; Homo sapiens; Selleck)

OSU-03012 (chemical) down-regulates PDPK1 by chemical inhibition.
  Evidence (Other; Homo sapiens; Selleck)

PHT-427 (chemical) down-regulates PDPK1 by chemical inhibition.
  Evidence (PMID 21715304; Homo sapiens, leukemia cell): Consistent with the results described in figures 3c and and4a,4a, treatment of 32d/bcr-abl cells with the bcr-abl inhibitor imatinib, the pi3k inhibitor ly294002 or the akt/pdpk1 inhibitor pht-427 substantially reduced atf5 promoter-directed luciferase activity

PP2Ca_R1A_Bd (complex: PPP2R1A, PPP2CA, PPP2R2B) down-regulates the activity of PDPK1 by dephosphorylation.
  Evidence (PMID 21075311; Homo sapiens): Here, we show that PPP2R2B, encoding the B55² regulatory subunit of the PP2A complex, is epigenetically inactivated by DNA hypermethylation in colorectal cancer. B55²-associated PP2A interacts with PDK1 and modulates its activity toward Myc phosphorylation.

MELK (Maternal embryonic leucine zipper kinase) down-regulates the activity of PDPK1 by phosphorylation at Thr354 (WENLHQQtPPKLTAY).
  Evidence (PMID 22544756; Homo sapiens, HEK-293 cell): The results showed that MPK38 interacted with and inhibited PDK1 activity via Thr(354) phosphorylation.

PDPK1 (3-phosphoinositide-dependent protein kinase 1) destabilizes PDPK1 by phosphorylation at Ser241 (SKQARANsFVGTAQY).
  Evidence (PMID 12177059; in vitro): PDK1 kinase activity is negatively regulated by binding to 14-3-3 through the PDK1 autophosphorylation site Ser-241. PDK1 binds to 14-3-3 in vivo and in vitro through the residues surrounding the autophosphorylation site Ser-241 and that the association is achieved only when Ser-241 has been phosphorylated

RPS6KB1 (Ribosomal protein S6 kinase beta-1) down-regulates the activity of PDPK1 by phosphorylation at Ser549 (VWRQRYQsHPDAAVQ).
  Evidence (PMID 35318320; Homo sapiens): Here we report that ribosomal protein S6 kinase beta 1 (S6K1), a member of AGC kinases and downstream target of mechanistic target of rapamycin complex 1 (mTORC1), directly phosphorylates PDK1 at its pleckstrin homology (PH) domain, and impairs PDK1 interaction with and activation of AKT.

PDPK1 (3-phosphoinositide-dependent protein kinase 1) acts, with unknown effect, on PDPK1 by phosphorylation at Ser410 (GLPQRSGsNIEQYIH), Ser25 (VVLCSCPsPSMVRTQ), Ser396 (SSSSSSHsLSASDTG), Ser393 (MQVSSSSsSHSLSAS).
  Evidence (PMID 10455013; Homo sapiens): 3-phosphoinositide-dependent protein kinase-1 (pdk1) expressed in unstimulated 293 cells was phosphorylated at ser-25, ser-241, ser-393, ser-396 and ser-410 and the level of phosphorylation of each site was unaffected by stimulation with insulin-like growth factor-1. Mutation of ser-241 to ala abolished pdk1 activity, whereas mutation of the other phosphorylation sites individually to ala did not affect pdk1 activity